MNXR157535: GcvH-L complex lipoylation

Reaction: Ammonium bound gcvh-L protein (MNXM1093003) + (R)-lipoate (MNXM1371179) + ATP (MNXM3) = N-Lipoyl gcvh-L protein (MNXM1093004) + AMP (MNXM728294)
Not balanced or not checked.

The same reaction in each source database:
- BiGG GCVHLL (GcvH-L complex lipoylation): AMP C10H12N5O7P + N-Lipoyl gcvh-L protein = ATP C10H12N5O13P3 + Lipoate + Ammonium bound gcvh-L protein
